# dTDP-4-amino-4,6-dideoxy-D-glucose ammonia-lyase
EC 4.3.1.30
Class: Lyases > Carbon-nitrogen lyases > Ammonia-lyases
Systematic name: dTDP-4-amino-4,6-dideoxy-alpha-D-glucopyranose ammonia lyase (dTDP-3-dehydro-4,6-dideoxy-alpha-D-glucopyranose-forming)
Also called: desII (gene name); eryCV (gene name); MegCV

Reaction:
  dTDP-4-amino-4,6-dideoxy-alpha-D-glucopyranose + S-adenosyl-L-methionine + reduced acceptor = dTDP-3-dehydro-4,6-dideoxy-alpha-D-glucopyranose + NH3 + L-methionine + 5'-deoxyadenosine + acceptor

Reactions in KEGG:
  dTDP-4-amino-4,6-dideoxy-D-glucose + S-Adenosyl-L-methionine + Reduced acceptor <=> dTDP-3-oxo-4,6-dideoxy-D-glucose + Ammonia + L-Methionine + 5'-Deoxyadenosine + Acceptor (R08583)

Substrates:
  dTDP-4-amino-4,6-dideoxy-alpha-D-glucopyranose; S-adenosyl-L-methionine; reduced acceptor

Products:
  dTDP-3-dehydro-4,6-dideoxy-alpha-D-glucopyranose; NH3; L-methionine; 5'-deoxyadenosine; acceptor

Pathways:
  Polyketide sugar unit biosynthesis (map00523)
  Metabolic pathways (map01100)
  Biosynthesis of secondary metabolites (map01110)

Comment:
  The enzyme, which is a member of the 'AdoMet radical' (radical SAM) family, is involved in biosynthesis of TDP-alpha-D-desosamine. The reaction starts by the transfer of an electron from the reduced form of the enzyme's [4Fe-4S] cluster to S-adenosyl-L-methionine, spliting it into methionine and the radical 5-deoxyadenosin-5'-yl, which attacks the sugar substrate.

Orthologs:
  dTDP-4-amino-4,6-dideoxy-D-glucose ammonia-lyase (desII, eryCV, K13309)

History:
  EC 4.3.1.30 created 2011

References:
  Szu PH et al. Characterization and mechanistic studies of DesII: a radical S-adenosyl-L-methionine enzyme involved in the biosynthesis of TDP-D-desosamine. J Am Chem Soc 131:14030-42 (2009) PMID:19746907
  Ruszczycky MW et al. Stoichiometry of the redox neutral deamination and oxidative dehydrogenation reactions catalyzed by the radical SAM enzyme DesII. J Am Chem Soc 132:2359-69 (2010) PMID:20121093
  Ruszczycky MW et al. Mechanistic studies of the radical S-adenosyl-L-methionine enzyme DesII: EPR characterization of a radical intermediate generated during its catalyzed dehydrogenation of TDP-D-quinovose. J Am Chem Soc 133:7292-5 (2011) PMID:21513273
